CTSE (Homo sapiens): relations recorded in Comparative Toxicogenomics Database

CTSE is affected by N(alpha)-methyl-L-tryptophan [PMID 31054353]; S-(1,2-dichlorovinyl)-L-cysteine [PMID 35811015]; aflatoxin B1 [PMID 27153756]; benzo[a]pyrene [PMID 27901495]; butyric acid [PMID 34581912]; copper(II) sulfate [PMID 19549813]; hydrogen peroxide [PMID 18951874]; lipopolysaccharide [PMID 35811015]; progesterone [PMID 17404688]; sodium arsenite [PMID 34032870]; zoledronic acid [PMID 24714768].